NFYA: innate immunity interactions
Curated in InnateDB. Organism: Homo sapiens.

APP interacts with NFYA (physical association). protein array, PMID 21832049
CCNB1 interacts with NFYA (physical association; CCNB1 dna). chromatin immunoprecipitation assay, epithelial cell, colorectal cancer cell line, PMID 16738336
EGR1 interacts with NFYA (physical association; NFYA dna). chromatin immunoprecipitation assay, monocyte, peripheral blood, PMID 19374776
LGALS3 interacts with NFYA (physical association). chromatin immunoprecipitation assay, epithelial cell, colorectal cancer cell line, PMID 16738336
NFYA interacts with CEBPA (physical association). anti bait coimmunoprecipitation, hepatocyte, hepatoma cell line, PMID 15150264
NFYA interacts with COL11A1 (physical association; COL11A1 dna). electrophoretic mobility supershift assay, epithelial cell, rhabdomyosarcoma cell line, PMID 12805369
NFYA interacts with DHFR (physical association; DHFR dna). chromatin immunoprecipitation assay, epithelial cell, colorectal cancer cell line, PMID 16738336
NFYA interacts with EPHX1 (physical association; EPHX1 dna). unspecified method, PMID 15150264; electrophoretic mobility supershift assay, hepatocyte, hepatoma cell line, PMID 15150264
NFYA interacts with PSMD10 (physical association; PSMD10 dna). chromatin immunoprecipitation assay, hepatoma cell line, PMID 25294684
NFYA interacts with TOP2B (physical association; TOP2B dna). unspecified method, PMID 12197834; chromatin immunoprecipitation assay, epithelial cell, neuroblastoma cell line, PMID 26518113
TGFBR2 interacts with NFYA (physical association). electrophoretic mobility shift assay, epithelial cell, breast adenocarcinoma cell line, PMID 11744689; affinity chromatography technology, epithelial cell, breast adenocarcinoma cell line, PMID 11744689